Organism: Homo sapiens

Regulation collected from pathway and interaction resources:
AR (Androgen receptor) regulates transcription of [this gene product] [HTRIdb; PMID 20610535]
Binding partners, no direction known: ADPRS [HPRD, SPIKE; PMID 16169070]; C7orf25 [HPRD, SPIKE; PMID 16169070, 17145710]; GDPD2 [HPRD, SPIKE; PMID 16169070, 17145710]; GLRX3 [HPRD, SPIKE; PMID 16169070, 17145710]; PRKN [HPRD, SPIKE; PMID 16169070, 17145710]; PSD [HPRD, SPIKE; PMID 16169070, 17145710]; RILPL2 [HPRD, SPIKE; PMID 16169070]; TUBB3 [HPRD, SPIKE; PMID 16169070, 17145710]

Intercellular roles and location: intracellular

Target: HEXD
Identifier: Q8WVB3
Protein name: Hexosaminidase D